Curated chemical-gene interactions, Comparative Toxicogenomics Database
Organism: Locusta migratoria

The compound results in decreased expression of mRNA:
- GFZF, GSTS2, GSTS3, GSTS5, GSTS6, GSTT1 (PMID 24581378)

The compound results in decreased expression of protein:
- GFZF, GSTS5, GSTT1 (PMID 24581378)

The compound results in increased expression of mRNA:
- GSTD1 (PMID 24581378)

The compound results in increased expression of protein:
- GSTD1 (PMID 24581378)

Compound: Chlorpyrifos (MeSH D004390)
